betaine aldehyde hydrate (Homo sapiens): relations recorded in HumanCyc
The pairs below are inferred automatically from reactions and complexes. Any citations are for those, not for the pair itself.

betaine aldehyde hydrate is used to produce betaine aldehyde.